Transcription factor: CREB3L3 (cAMP responsive element binding protein 3 like 3)
Species: Homo sapiens
Database: CollecTRI
Content: signed transcription factor to target gene interactions collected from curated and text-mined resources

Activated targets (3):
- PCK2 (phosphoenolpyruvate carboxykinase 2, mitochondrial): GEREDB; PMID 15800215
- G6PC1 (glucose-6-phosphatase catalytic subunit 1): GEREDB; PMID 20374965
- PCK1 (phosphoenolpyruvate carboxykinase 1): GEREDB; PMID 20374965

Targets with no sign in the literature, counted as activated by default (6):
- APOA5 (apolipoprotein A5): ExTRI; PMID 23957007
- CREB3 (cAMP responsive element binding protein 3): ExTRI; PMID 23279168
- CRP (C-reactive protein): ExTRI; PMID 20356926
- FGF21 (fibroblast growth factor 21): ExTRI, NTNU curated; PMID 24424044
- HAMP (hepcidin antimicrobial peptide): ExTRI; PMID 24361124
- LPIN1 (lipin 1): ExTRI; PMID 22989885
